RHEA:20593: N-acetylglucosamine deacetylase

Enzyme classification: EC 3.5.1.33, N-acetylglucosamine deacetylase
Equation: N-acetyl-D-glucosamine + H2O = D-glucosamine + acetate
Left side:
- N-acetyl-D-glucosamine: CHEBI:506227; formula C8H15NO6, charge 0; SMILES CC(=O)N[C@H]1C(O)O[C@H](CO)[C@@H](O)[C@@H]1O
- H2O [water]: CHEBI:15377; formula H2O, charge 0; SMILES O
Right side:
- D-glucosamine [2-ammonio-2-deoxy-D-glucopyranose]: CHEBI:58723; formula C6H14NO5, charge 1; SMILES [NH3+][C@H]1C(O)O[C@H](CO)[C@@H](O)[C@@H]1O
- acetate: CHEBI:30089; formula C2H3O2, charge -1; SMILES CC(=O)[O-]
Reaction SMILES (left to right): CC(=O)N[C@H]1C(O)O[C@H](CO)[C@@H](O)[C@@H]1O.[H]O[H]>>[NH3+][C@H]1C(O)O[C@H](CO)[C@@H](O)[C@@H]1O.CC(=O)[O-]
Status: approved, chemically balanced.
Gene Ontology function: GO:0050119 N-acetylglucosamine deacetylase activity
Cross-references: MetaCyc N-ACETYLGLUCOSAMINE-DEACETYLASE-RXN; KEGG R01200

Literature: PMID:13428742
